Increased, epilepsy leads to Increase, Mortality
Key event relationship 3082, AOP-Wiki
Upstream event: Increased, epilepsy
Downstream event: Increase, Mortality

Part of:
- Neuron defect induced early behavioral change (AOP 471)